a Cell processes predicted to be influenced by the top up-regulated priority genes (164 genes showing a differential expression >1 log2) based on in silico analysis employing the ResNet database (PathwayStudio 5.0, Ariadne)
Towards a pathway definition of Parkinson’s disease: a complex disorder with links to cancer, diabetes and inflammation. Linda B. Moran, et al. Neurogenetics. 2008 Feb;9(1):1-13. PMC2238789, F2

a Cell processes predicted to be influenced by the top up-regulated priority genes (164 genes showing a differential expression >1 log2) based on in silico analysis employing the ResNet database (PathwayStudio 5.0, Ariadne). P and expression values of all 1,145 probes can be found in SI_Table_1c. An online version of this figure with hyperlinks is provided as SI_Figure_3a. b The three disease conditions showing the strongest biological association with the group of top up-regulated priority genes which may serve as drivers of the disease process underlying PD. In silico analysis was performed employing the ResNet database of molecular interactions (Pathway-Studio 5.0, Ariadne). An online version of this figure with hyperlinks is provided as SI_Figure_3b

Text mining of the figure suggests these Homo sapiens genes: NLN, ID3, CP, RELN, BOK, MAF
Text mining of the figure suggests these Mus musculus genes: Nln, Id3, Cp, Reln, Sta, Bok, Maf
